u-calpain (capn1 active protease)
Signalling relations curated in SPIKE. Organism: Homo sapiens.
capn1 active protease compose of capn1 and capn4

- Complex with members: CAPNS1, CAPN1
- Downstream: u-calpain activates (+) CDK5 by proteolytic processing [Tian 2009, PMID 19151707]
- Downstream: u-calpain activates (+) the regulation of CDK5 by CDK5R1 by proteolytic processing, acting on CDK5R1 [Tian 2009, PMID 19151707]